EC 2.5.1.19: 3-phosphoshikimate 1-carboxyvinyltransferase (BRENDA) (part 5 of 9)
Reaction: phosphoenolpyruvate + 3-phosphoshikimate = phosphate + 5-O-(1-carboxyvinyl)-3-phosphoshikimate

KM (continued):
- 0.4 mM for 3-phosphoshikimate (50 mM KCl, mutant D313C); Escherichia coli [Berti 2009]
- 0.43 mM for shikimate 3-phosphate (P105S mutant enzyme); Bacillus subtilis [Majumder 1995]
- 0.525 mM for phosphoenolpyruvate (mutant N267S/P318R/M425T, pH 7.0, temperature not specified in the publication); Brucella anthropi [Tian 2011]
- 0.59 mM for phosphoenolpyruvate (P105S mutant enzyme); Bacillus subtilis [Majumder 1995]
- 0.7 mM for 3-phosphoshikimate (50 mM KCl, mutant D313L); Escherichia coli [Berti 2009]
- 0.706 mM for 3-phosphoshikimate (mutant enzyme G100A, at pH 7.0 and 28°C); Alcanivorax sp. [Zhang 2014]
- 0.8 mM for phosphoenolpyruvate (mutant G96A/A183T, in presence of 1 mM shikimate 3-phosphate); Escherichia coli [Haghani 2008]
- 0.9 mM for phosphoenolpyruvate (50 mM KCl, mutant E341Q); Escherichia coli [Berti 2009]
- 1 mM for phosphoenolpyruvate (H385L mutant enzyme); Bacillus subtilis [Majumder 1995]
- 1.2 mM for phosphate (H385N mutant enzyme); Escherichia coli [Shuttleworth 1996]
- 1.3 mM for phosphoenolpyruvate (50 mM KCl, mutant D313C); Escherichia coli [Berti 2009]
- 1.5 mM for phosphoenolpyruvate (50 mM KCl, mutant H385A); Escherichia coli [Berti 2009]
- 1.6 mM for phosphoenolpyruvate (50 mM KCl, mutant D313L); Escherichia coli [Berti 2009]
- 1.9 mM for 5-enolpyruvylshikimate 3-phosphate (+/-0.3 mM, mutant G99A); Pseudomonas aeruginosa [Vaithanomsat 2007b]
- 1.9 mM for phosphoenolpyruvate (50 mM KCl, mutant E341M); Escherichia coli [Berti 2009]
- 2 mM for 3-phosphoshikimate (50 mM KCl, mutant K22A value above 0.3); Escherichia coli [Berti 2009]
- 2.2 mM for 5-enolpyruvylshikimate 3-phosphate (+/-0.5 mM); Pseudomonas aeruginosa [Vaithanomsat 2007b]
- 2.5 mM for 5-enolpyruvylshikimate 3-phosphate (+/-0.4 mM, mutant L104P); Pseudomonas aeruginosa [Vaithanomsat 2007b]
- 2.5 mM for phosphate; Escherichia coli [Lewendon 1987, Duncan 1984]
- 2.5 mM for phosphoenolpyruvate (50 mM KCl, mutant K22R value above 0.3); Escherichia coli [Berti 2009]
- 2.8 mM for phosphoenolpyruvate (G96A mutant enzyme); Escherichia coli [Eschenburg 2002]
- 22.5 mM for phosphoenolpyruvate (recombinant enzyme, in crude extracts); Escherichia coli [He 2001]
- 24.8 mM for phosphate (+/-4.8 mM, mutant L104P); Pseudomonas aeruginosa [Vaithanomsat 2007b]
- 3.1 mM for phosphoenolpyruvate (mutant G96A, in presence of 1 mM shikimate 3-phosphate); Escherichia coli [Haghani 2008]
- 3.7 mM for phosphate; Pisum sativum [Mousdale 1984]
- 3.8 mM for phosphoenolpyruvate (mutant A183T, in presence of 1 mM shikimate 3-phosphate); Escherichia coli [Haghani 2008]
- 4 mM for phosphate; Pisum sativum [Lewendon 1987]
- 4.6 mM for phosphate (wild-type enzyme); Escherichia coli [Shuttleworth 1996]
- 4.762 mM for phosphoenolpyruvate (mutant enzyme L105P, at pH 7.0 and 28°C); Alcanivorax sp. [Zhang 2014]
- 43.6 mM for phosphoenolpyruvate (recombinant enzyme, in crude extracts); Salmonella enterica subsp. enterica serovar Typhimurium [He 2001]
- 5.6 mM for phosphate (+/-1.6); Pseudomonas aeruginosa [Vaithanomsat 2007b]
- 7.3 mM for phosphate (+/-0.7 mM, mutant G99A); Pseudomonas aeruginosa [Vaithanomsat 2007b]
- for phosphoenolpyruvate (KM/KI: 13, mutant P101S); Escherichia coli [Healy-Fried 2007]
- for phosphoenolpyruvate (KM/KI: 150); Escherichia coli [Healy-Fried 2007]
- for phosphoenolpyruvate (KM/KI: 2.3, mutant P101L); Escherichia coli [Healy-Fried 2007]
- for phosphoenolpyruvate (KM/KI: 4.2, mutant P101A); Escherichia coli [Healy-Fried 2007]
- for phosphoenolpyruvate (KM/KI: 7.5, mutant P101G); Escherichia coli [Healy-Fried 2007]

kcat:
- 0.0000045 s-1 for phosphoenolpyruvate (5-enpolpyruvylshikimate 3-phosphate ketal formation in presence of shikimate 3-phosphate and equimolar phosphoenolpyruvate); Escherichia coli [Clark 2007]
- 0.000012 s-1 for 5-enolpyruvylshikimate 3-phosphate (5-enpolpyruvylshikimate 3-phosphate ketal formation by hydrolysis of radiolabelled 5-enpolpyruvylshikimate 3-phosphate, pH 7.0, 25°C); Escherichia coli [Clark 2007]
- 0.000049 s-1 for phosphoenolpyruvate (5-enpolpyruvylshikimate 3-phosphate ketal formation in presence of shikimate 3-phosphate and 6.7 equivalents of phosphoenolpyruvate); Escherichia coli [Clark 2007]
- 0.00008 s-1 for phosphoenolpyruvate (5-enpolpyruvylshikimate 3-phosphate ketal formation in presence of shikimate 3-phosphate and 6.7 equivalents of phosphoenolpyruvate and 10 mM phosphate); Escherichia coli [Clark 2007]
- 0.026 s-1 for 3-phosphoshikimate (50 mM KCl, mutant D313C, cosubstrate: phosphoenolpyruvate); Escherichia coli [Berti 2009]
- 0.026 s-1 for phosphoenolpyruvate (50 mM KCl, mutant D313C, cosubstrate: 3-phosphoshikimate); Escherichia coli [Berti 2009]
- 0.22 s-1 for phosphate (reverse reaction, in the presence of 50 mM KCl); Streptococcus pneumoniae [Du 2000]
- 0.23 s-1 for 5-enolpyruvylshikimate 3-phosphate (reverse reaction, in the presence of 50 mM KCl); Streptococcus pneumoniae [Du 2000]
- 0.3 s-1 for 3-phosphoshikimate (50 mM KCl, mutant K22A value above 0.3, cosubstrate: phosphoenolpyruvate); Escherichia coli [Berti 2009]
- 0.3 s-1 for phosphoenolpyruvate (50 mM KCl, mutant K22A value above 0.3, cosubstrate: 3-phosphoshikimate); Escherichia coli [Berti 2009]
- 0.41 s-1 for 3-phosphoshikimate (50 mM KCl, mutant H385A, cosubstrate: phosphoenolpyruvate); Escherichia coli [Berti 2009]
- 0.41 s-1 for phosphoenolpyruvate (50 mM KCl, mutant H385A, cosubstrate: 3-phosphoshikimate); Escherichia coli [Berti 2009]
- 1 s-1 for phosphate (+/-0.03, mutant G99A); Pseudomonas aeruginosa [Vaithanomsat 2007b]
- 1 s-1 for phosphate (25°C, pH 7.0, mutant enzyme G99A); Pseudomonas aeruginosa [Vaithanomsat 2007a]
- 1.1 s-1 for 3-phosphoshikimate (50 mM KCl, mutant D313L, cosubstrate: phosphoenolpyruvate); Escherichia coli [Berti 2009]
- 1.1 s-1 for 3-phosphoshikimate (50 mM KCl, mutant E341Q, cosubstrate: phosphoenolpyruvate); Escherichia coli [Berti 2009]
- 1.1 s-1 for phosphoenolpyruvate (50 mM KCl, mutant D313L, cosubstrate: 3-phosphoshikimate); Escherichia coli [Berti 2009]
- 1.1 s-1 for phosphoenolpyruvate (50 mM KCl, mutant E341Q, cosubstrate: 3-phosphoshikimate); Escherichia coli [Berti 2009]
- 1.2 s-1 for 3-phosphoshikimate (50 mM KCl, mutant D313A, cosubstrate: phosphoenolpyruvate); Escherichia coli [Berti 2009]
- 1.2 s-1 for 5-enolpyruvylshikimate 3-phosphate (+/-0.04, mutant G99A); Pseudomonas aeruginosa [Vaithanomsat 2007b]
- 1.2 s-1 for 5-enolpyruvylshikimate 3-phosphate (25°C, pH 7.0, mutant enzyme G99A); Pseudomonas aeruginosa [Vaithanomsat 2007a]
- 1.2 s-1 for phosphoenolpyruvate (50 mM KCl, mutant D313A, cosubstrate: 3-phosphoshikimate); Escherichia coli [Berti 2009]
- 1.7 s-1 for 3-phosphoshikimate (50 mM KCl, mutant E341M, cosubstrate: phosphoenolpyruvate); Escherichia coli [Berti 2009]
- 1.7 s-1 for phosphoenolpyruvate (50 mM KCl, mutant E341M, cosubstrate: 3-phosphoshikimate); Escherichia coli [Berti 2009]
- 1.8 s-1 for 3-phosphoshikimate (50 mM KCl, mutant D313N, cosubstrate: phosphoenolpyruvate); Escherichia coli [Berti 2009]
- 1.8 s-1 for phosphoenolpyruvate (50 mM KCl, mutant D313N, cosubstrate: 3-phosphoshikimate); Escherichia coli [Berti 2009]
- 100 s-1 for 3-phosphoshikimate (C-terminal His6-tagged AroA, 100 mM KCl, cosubstrate: phosphoenolpyruvate); Escherichia coli [Berti 2009]
- 100 s-1 for phosphoenolpyruvate (C-terminal His6-tagged AroA, 100 mM KCl, cosubstrate: 3-phosphoshikimate); Escherichia coli [Berti 2009]
- 12.8 s-1 for phosphoenolpyruvate (in the presence of 1 mM NH4Cl and 100 mM KCl); Streptococcus pneumoniae [Du 2000]
- 14 s-1 for 3-phosphoshikimate (wild-type AroA, 100 mM KCl, cosubstrate: phosphoenolpyruvate); Escherichia coli [Berti 2009]
- 14 s-1 for phosphoenolpyruvate (wild-type AroA, 100 mM KCl, cosubstrate: 3-phosphoshikimate); Escherichia coli [Berti 2009]
- 15 s-1 for phosphoenolpyruvate (mutant A183T, in presence of 1 mM shikimate 3-phosphate); Escherichia coli [Haghani 2008]
- 2 s-1 for phosphoenolpyruvate (in the presence of 1 mM NH4Cl and 10 mM KCl); Streptococcus pneumoniae [Du 2000]
- 2.1 s-1 for phosphoenolpyruvate (in the presence of 1 mM NH4Cl); Streptococcus pneumoniae [Du 2000]
- 2.7 s-1 for 5-enolpyruvylshikimate 3-phosphate (+/-0.1, mutant L104P); Pseudomonas aeruginosa [Vaithanomsat 2007b]
- 2.7 s-1 for 5-enolpyruvylshikimate 3-phosphate (25°C, pH 7.0, mutant strain L104P); Pseudomonas aeruginosa [Vaithanomsat 2007a]
- 2.8 s-1 for phosphate (+/-0.2, mutant L104P); Pseudomonas aeruginosa [Vaithanomsat 2007b]
- 2.8 s-1 for phosphate (25°C, pH 7.0, mutant enzyme L104P); Pseudomonas aeruginosa [Vaithanomsat 2007a]
- 2.8 s-1 for phosphoenolpyruvate (in the presence of 10 mM NH4Cl); Streptococcus pneumoniae [Du 2000]
- 21 s-1 for phosphoenolpyruvate (mutant G96A/A183T, in presence of 1 mM shikimate 3-phosphate); Escherichia coli [Haghani 2008]
- 26.2 s-1 for phosphoenolpyruvate (pH 7.0, 28°C); Pseudomonas fluorescens [Zhou 2012]
- 26.4 s-1 for phosphoenolpyruvate (in presence of 1 mM shikimate 3-phosphate); Escherichia coli [Haghani 2008]
- 26.7 s-1 for phosphoenolpyruvate (wild-type, pH 7.0, temperature not specified in the publication); Brucella anthropi [Tian 2011]
- 28.3 s-1 for phosphoenolpyruvate; Bacteria [Vande Berg 2008]
- 29.7 s-1 for phosphoenolpyruvate (mutant G96A, in presence of 1 mM shikimate 3-phosphate); Escherichia coli [Haghani 2008]
- 3 s-1 for 3-phosphoshikimate (50 mM KCl, mutant K22R value above 0.3, cosubstrate: phosphoenolpyruvate); Escherichia coli [Berti 2009]
- 3 s-1 for phosphoenolpyruvate (50 mM KCl, mutant K22R value above 0.3, cosubstrate: 3-phosphoshikimate); Escherichia coli [Berti 2009]
- 3 s-1 for phosphoenolpyruvate (in the presence of 100 mM NH4Cl); Streptococcus pneumoniae [Du 2000]
- 3.6 s-1 for 3-phosphoshikimate (50 mM KCl, mutant E341C, cosubstrate: phosphoenolpyruvate); Escherichia coli [Berti 2009]
- 3.6 s-1 for phosphoenolpyruvate (50 mM KCl, mutant E341C, cosubstrate: 3-phosphoshikimate); Escherichia coli [Berti 2009]
- 31.7 s-1 for phosphoenolpyruvate (mutant N267S, pH 7.0, temperature not specified in the publication); Brucella anthropi [Tian 2011]
- 31.8 s-1 for phosphoenolpyruvate (pH 7.0, 28°C); Bacillus cereus [Tian 2012b]
- 32 s-1 for 3-phosphoshikimate (C-terminal His6-tagged AroA, 50 mM KCl, cosubstrate: phosphoenolpyruvate); Escherichia coli [Berti 2009]
- 32 s-1 for phosphoenolpyruvate (C-terminal His6-tagged AroA, 50 mM KCl, cosubstrate: 3-phosphoshikimate); Escherichia coli [Berti 2009]
- 33.6 s-1 for 3-phosphoshikimate (cosubstrate phosphoenolpyruvate); Neurospora crassa [Lambert 1985]
- 33.6 s-1 for phosphoenolpyruvate (cosubstrate 3-phosphoshikimate); Neurospora crassa [Lambert 1985]
- 35 s-1 for phosphoenolpyruvate (mutant M425T, pH 7.0, temperature not specified in the publication); Brucella anthropi [Tian 2011]
- 38.4 s-1 for phosphoenolpyruvate; plant [Vande Berg 2008]
- 4.2 s-1 for 3-phosphoshikimate (50 mM KCl, mutant E341A, cosubstrate: phosphoenolpyruvate); Escherichia coli [Berti 2009]
- 4.2 s-1 for 3-phosphoshikimate (pH 7.0, recombinant enzyme, in presence of 100 mM KCl); Staphylococcus aureus [Priestman 2005b]
- 4.2 s-1 for phosphoenolpyruvate (50 mM KCl, mutant E341A, cosubstrate: 3-phosphoshikimate); Escherichia coli [Berti 2009]
- 4.3 s-1 for phosphoenolpyruvate (pH 7.0, recombinant enzyme, in presence of 100 mM KCl); Staphylococcus aureus [Priestman 2005b]
- 43.3 s-1 for phosphoenolpyruvate (mutant P318R, pH 7.0, temperature not specified in the publication); Brucella anthropi [Tian 2011]
- 5.4 s-1 for phosphate (+/-0.4); Pseudomonas aeruginosa [Vaithanomsat 2007b]
- 5.4 s-1 for phosphate (25°C, pH 7.0, wild-type enzyme); Pseudomonas aeruginosa [Vaithanomsat 2007a]
- 51.7 s-1 for phosphoenolpyruvate (mutant E145G/N163H/N267S/P318R/M377V/M425T/P438L, pH 7.0, temperature not specified in the publication); Brucella anthropi [Tian 2011]
- 51.7 s-1 for phosphoenolpyruvate (mutant N267S/P318R/M425T, pH 7.0, temperature not specified in the publication); Brucella anthropi [Tian 2011]
- 56.6 s-1 for 3-phosphoshikimate; Escherichia coli [Gruys 1992]
- 7.4 s-1 for 5-enolpyruvylshikimate 3-phosphate (+/-0.4); Pseudomonas aeruginosa [Vaithanomsat 2007b]
- 7.4 s-1 for 5-enolpyruvylshikimate 3-phosphate (25°C, pH 7.0, wild-type enzyme); Pseudomonas aeruginosa [Vaithanomsat 2007a]
- for 5-enolpyruvylshikimate 3-phosphate (kat/KM: 1100000 M(-1)s(-1), mutant L104P); Pseudomonas aeruginosa [Vaithanomsat 2007b]
- for 5-enolpyruvylshikimate 3-phosphate (kcat/KM: 3400000 M(-1)s(-1)); Pseudomonas aeruginosa [Vaithanomsat 2007b]
- for 5-enolpyruvylshikimate 3-phosphate (kcat/KM: 660000 M(-1)s(-1), mutant G99A); Pseudomonas aeruginosa [Vaithanomsat 2007b]
- for phosphate (kcat/KM: 110 M(-1)s(-1), mutant L104P); Pseudomonas aeruginosa [Vaithanomsat 2007b]
- for phosphate (kcat/KM: 130 M(-1)s(-1), mutant G99A); Pseudomonas aeruginosa [Vaithanomsat 2007b]
- for phosphate (kcat/KM: 960 M(-1)s(-1)); Pseudomonas aeruginosa [Vaithanomsat 2007b]
- for phosphoenolpyruvate (kcat/KM: 240000 1/M*s, mutant P101G); Escherichia coli [Healy-Fried 2007]
- for phosphoenolpyruvate (kcat/KM: 280000 1/M*s, mutant P101A); Escherichia coli [Healy-Fried 2007]
- for phosphoenolpyruvate (kcat/KM: 290000 1/M*s, mutant P101S); Escherichia coli [Healy-Fried 2007]
- for phosphoenolpyruvate (kcat/KM: 41000 1/M*s, mutant P101L); Escherichia coli [Healy-Fried 2007]
- for phosphoenolpyruvate (kcat/KM: 640000 1/M*s); Escherichia coli [Healy-Fried 2007]
- for shikimate 3-phosphate (kcat/KM: 200000 1/M*s, mutant P101S); Escherichia coli [Healy-Fried 2007]
- for shikimate 3-phosphate (kcat/KM: 390000 1/M*s, mutant P101A); Escherichia coli [Healy-Fried 2007]
- for shikimate 3-phosphate (kcat/KM: 390000 1/M*s, mutant P101G); Escherichia coli [Healy-Fried 2007]
- for shikimate 3-phosphate (kcat/KM: 62000 1/M*s, mutant P101L); Escherichia coli [Healy-Fried 2007]
- for shikimate 3-phosphate (kcat/KM: 640000 1/M*s); Escherichia coli [Healy-Fried 2007]

kcat/KM:
- 0.0007 mM-1 s-1 for phosphoenolpyruvate (50 mM KCl, mutant D313L); Escherichia coli [Berti 2009]
- 0.0009 mM-1 s-1 for phosphoenolpyruvate (50 mM KCl, mutant E341M); Escherichia coli [Berti 2009]
- 0.0012 mM-1 s-1 for phosphoenolpyruvate (50 mM KCl, mutant K22R); Escherichia coli [Berti 2009]
- 0.0013 mM-1 s-1 for phosphoenolpyruvate (50 mM KCl, mutant E341Q); Escherichia coli [Berti 2009]
- 0.0016 mM-1 s-1 for 3-phosphoshikimate (50 mM KCl, mutant D313L); Escherichia coli [Berti 2009]
- 0.003 mM-1 s-1 for phosphoenolpyruvate (50 mM KCl, mutant H385A); Escherichia coli [Berti 2009]
- 0.004 mM-1 s-1 for phosphoenolpyruvate (50 mM KCl, mutant D313A); Escherichia coli [Berti 2009]
- 0.005 mM-1 s-1 for 3-phosphoshikimate (50 mM KCl, mutant E341A); Escherichia coli [Berti 2009]
- 0.009 mM-1 s-1 for phosphoenolpyruvate (50 mM KCl, mutant E341A); Escherichia coli [Berti 2009]
- 0.009 mM-1 s-1 for phosphoenolpyruvate (50 mM KCl, mutant K22A); Escherichia coli [Berti 2009]
- 0.01 mM-1 s-1 for phosphoenolpyruvate (50 mM KCl, mutant D313N); Escherichia coli [Berti 2009]
- 0.02 mM-1 s-1 for phosphoenolpyruvate (50 mM KCl, mutant D313C); Escherichia coli [Berti 2009]
- 0.021 mM-1 s-1 for phosphoenolpyruvate (50 mM KCl, mutant E341C); Escherichia coli [Berti 2009]
- 0.027 mM-1 s-1 for 3-phosphoshikimate (50 mM KCl, mutant E341Q); Escherichia coli [Berti 2009]
- 0.044 mM-1 s-1 for 3-phosphoshikimate (50 mM KCl, mutant E341C); Escherichia coli [Berti 2009]
- 0.05 mM-1 s-1 for 3-phosphoshikimate (50 mM KCl, mutant E341M); Escherichia coli [Berti 2009]
- 0.06 mM-1 s-1 for 3-phosphoshikimate (50 mM KCl, mutant D313A); Escherichia coli [Berti 2009]
- 0.068 mM-1 s-1 for 3-phosphoshikimate (50 mM KCl, mutant D313C); Escherichia coli [Berti 2009]
- 0.09 mM-1 s-1 for 3-phosphoshikimate (50 mM KCl, mutant D313N); Escherichia coli [Berti 2009]
- 109.3 mM-1 s-1 for phosphoenolpyruvate (mutant M425T, pH 7.0, temperature not specified in the publication); Brucella anthropi [Tian 2011]
- 115.9 mM-1 s-1 for phosphoenolpyruvate (wild-type, pH 7.0, temperature not specified in the publication); Brucella anthropi [Tian 2011]
- 120000000 mM-1 s-1 for 3-phosphoshikimate (mutant T97I); Escherichia coli [Funke 2009]
- 139.8 mM-1 s-1 for phosphoenolpyruvate (mutant P318R, pH 7.0, temperature not specified in the publication); Brucella anthropi [Tian 2011]
- 150 mM-1 s-1 for 3-phosphoshikimate (C-terminal His6-tagged AroA, 100 mM KCl); Escherichia coli [Berti 2009]
- 163.1 mM-1 s-1 for phosphoenolpyruvate (pH 7.0, 28°C); Bacillus cereus [Tian 2012b]
- 1800 mM-1 s-1 for 3-phosphoshikimate (C-terminal His6-tagged AroA, 50 mM KCl); Escherichia coli [Berti 2009]
- 206.7 mM-1 s-1 for phosphoenolpyruvate (mutant E145G/N163H/N267S/P318R/M377V/M425T/P438L, pH 7.0, temperature not specified in the publication); Brucella anthropi [Tian 2011]
- 206.7 mM-1 s-1 for phosphoenolpyruvate (mutant N267S/P318R/M425T, pH 7.0, temperature not specified in the publication); Brucella anthropi [Tian 2011]
- 23000000 mM-1 s-1 for phosphoenolpyruvate (mutant T97I); Escherichia coli [Funke 2009]
- 240000000 mM-1 s-1 for 3-phosphoshikimate (mutant P101S); Escherichia coli [Funke 2009]
- 250000000 mM-1 s-1 for phosphoenolpyruvate (mutant P101S); Escherichia coli [Funke 2009]
- 4 mM-1 s-1 for 3-phosphoshikimate (50 mM KCl, mutant H385A); Escherichia coli [Berti 2009]
- 57000000 mM-1 s-1 for phosphoenolpyruvate (mutant P101S/T97I); Escherichia coli [Funke 2009]
- 74000000 mM-1 s-1 for 3-phosphoshikimate (mutant P101S/T97I); Escherichia coli [Funke 2009]
- 800 mM-1 s-1 for phosphoenolpyruvate (C-terminal His6-tagged AroA, 50 mM KCl); Escherichia coli [Berti 2009]
- 83.3 mM-1 s-1 for phosphoenolpyruvate (mutant N267S, pH 7.0, temperature not specified in the publication); Brucella anthropi [Tian 2011]
- 86 mM-1 s-1 for phosphoenolpyruvate (wild-type AroA, 100 mM KCl); Escherichia coli [Berti 2009]
- 90 mM-1 s-1 for phosphoenolpyruvate (C-terminal His6-tagged AroA, 100 mM KCl); Escherichia coli [Berti 2009]
- 910000000 mM-1 s-1 for 3-phosphoshikimate (wild-type); Escherichia coli [Funke 2009]
- 930000000 mM-1 s-1 for phosphoenolpyruvate (wild-type); Escherichia coli [Funke 2009]
- 96 mM-1 s-1 for 3-phosphoshikimate (wild-type AroA, 100 mM KCl); Escherichia coli [Berti 2009]

Specific activity:
- activity of isoenzyme II increases in elicited cells; Zea mays [Forlani 2002]
- 0.0058 µmol/min/mg (recombinant enzyme, activity in crude extracts); Salmonella enterica subsp. enterica serovar Typhimurium [He 2001]
- 0.0058 µmol/min/mg (wild-type enzyme, cell exract); Salmonella enterica subsp. enterica serovar Typhimurium [He 2003]
- 0.0064 µmol/min/mg (recombinant enzyme, activity in crude extracts); Escherichia coli [He 2001]
- 0.0076 µmol/min/mg (wild-type enzyme, cell exract); Escherichia coli [He 2003]
- 0.0357 µmol/min/mg (mutant T42M, cell extract); Escherichia coli [He 2003]
- 0.136 µmol/min/mg (mutant T42M, cell extract); Salmonella enterica subsp. enterica serovar Typhimurium [He 2003]
- 0.19 µmol/min/mg (bacterial extract); Pseudomonas stutzeri [Liang 2008]
- 0.22 µmol/min/mg (mutant N130S in bacterial extract); Pseudomonas stutzeri [Liang 2008]
- 0.4 µmol/min/mg (mutant G99A, after DEAE-Sepharose chromatography); Pseudomonas aeruginosa [Vaithanomsat 2007b]
- 0.57 µmol/min/mg (mutant G99A, in crude bacterial extracts); Pseudomonas aeruginosa [Vaithanomsat 2007b]
- 0.62 µmol/min/mg (mutant L104P, in crude bacterial extracts); Pseudomonas aeruginosa [Vaithanomsat 2007b]
- 0.63 µmol/min/mg (mutant L104P, after DEAE-Sepharose chromatography); Pseudomonas aeruginosa [Vaithanomsat 2007b]
- 0.86 µmol/min/mg (mutant G99A, after Superdex 200 gel filtration); Pseudomonas aeruginosa [Vaithanomsat 2007b]
- 1.26 µmol/min/mg (reverse reaction, i.e. phosphate + 5-enolpyruvylshikimate 3-phosphate); Trichormus variabilis [Powell 1992]
- 1.34 µmol/min/mg (mutant G99A, after ResourceQ chromatography); Pseudomonas aeruginosa [Vaithanomsat 2007b]
- 1.4 µmol/min/mg (in crude bacterial extracts); Pseudomonas aeruginosa [Vaithanomsat 2007b]
- 1.7 µmol/min/mg (after DEAE-sepharose chromatography); Pseudomonas aeruginosa [Vaithanomsat 2007b]
- 1.76 µmol/min/mg (mutant enzyme L105P, at pH 7.0 and 28°C); Alcanivorax sp. [Zhang 2014]
- 1.83 µmol/min/mg (mutant L104P, after Superdex 200 gel filtration); Pseudomonas aeruginosa [Vaithanomsat 2007b]
- 1.91 µmol/min/mg (mutant L104P, after ResourceQ chromatography); Pseudomonas aeruginosa [Vaithanomsat 2007b]
- 10 µmol/min/mg; Escherichia coli [Shuttleworth 1996]
- 10.03 µmol/min/mg (wild-type enzyme); Oryza sativa [Zhou 2006]
- 10.23 µmol/min/mg (mutant enzyme P106L); Oryza sativa [Zhou 2006]
- 10.4 µmol/min/mg; Bacillus subtilis [Majumder 1995]
- 10.86 µmol/min/mg (glyphosate insensitve strain); Klebsiella pneumoniae [Sost 1984]
- 11.52 µmol/min/mg (forward reaction, i.e. phosphoenolpyruvate + 3-phosphoshikimate); Pisum sativum [Mousdale 1984]
- 12 µmol/min/mg (phosphoenolpyruvate + 3-phosphoshikimate); Pisum sativum [Mousdale 1987]
- 16.9 µmol/min/mg; Nicotiana sylvestris [Rubin 1984]
- 18 µmol/min/mg; Escherichia coli [Lewendon 1983]
- 18 µmol/min/mg (phosphate + 5-enolpyruvylshikimate 3-phosphate, native enzyme); Escherichia coli [Lewendon 1987]
- 18.13 µmol/min/mg (recombinant enzyme); Mycobacterium tuberculosis [Oliveira 2003]
- 18.9 µmol/min/mg (mutant A183T, with respect to phosphoenolpyruvate); Escherichia coli [Haghani 2008]
- 2 µmol/min/mg (after Superdex 200 gel filtration); Pseudomonas aeruginosa [Vaithanomsat 2007b]
- 20 µmol/min/mg (recombinant His-tagged wild-type enzyme); Escherichia coli [Mizyed 2003]
- 21.1 µmol/min/mg; Sorghum bicolor [Ream 1988]
- 21.1 µmol/min/mg (phosphate + 5-enolpyruvylshikimate 3-phosphate, recombinant enzyme); Escherichia coli [Duncan 1984]
- 22 µmol/min/mg (+/-0.4 micromol/min/mg, mutant P101S); Escherichia coli [Healy-Fried 2007]
- 24 µmol/min/mg (recombinant wild-type enzyme); Escherichia coli [Mizyed 2003]
- 26.5 µmol/min/mg (mutant G96A/A183T, with respect to phosphoenolpyruvate); Escherichia coli [Haghani 2008]
- 28 µmol/min/mg (+/-1 micromol/min/mg, mutant P101G); Escherichia coli [Healy-Fried 2007]
- 31 µmol/min/mg (+/-0.5 micromol/min/mg, mutant P101A); Escherichia coli [Healy-Fried 2007]
- 34 µmol/min/mg (with respect to phosphoenolpyruvate); Escherichia coli [Haghani 2008]
- 35.9 µmol/min/mg (Vmax); Bacteria [Vande Berg 2008]
- 37.4 µmol/min/mg (mutant G96A, with respect to phosphoenolpyruvate); Escherichia coli [Haghani 2008]
- 37.8 µmol/min/mg; Klebsiella pneumoniae [Steinrücken 1984a]
- 4.07 µmol/min/mg (forward reaction, i.e. phosphoenolpyruvate + 3-phosphoshikimate); Trichormus variabilis [Powell 1992]
- 4.48 µmol/min/mg (+/-0.79 micromol/min/mg, reconstituted G2-EPSPS (by intein-mediated protein complementation), mean specific activity, crude lysate from transformed Escherichia coli ER2799, malachite green dye assay); Pseudomonas fluorescens [Dun 2007]
- 4.761 µmol/min/mg (+/-0.92 micromol/min/mg, reconstituted G2-EPSPS (by intein-mediated protein complementation), maximum velocity, crude lysate from transformed Escherichia coli ER2799, malachite green dye assay); Pseudomonas fluorescens [Dun 2007]
- 47.5 µmol/min/mg (Vmax); plant [Vande Berg 2008]
- 5.67 µmol/min/mg (phosphate + 5-enolpyruvylshikimate 3-phosphate); Pisum sativum [Mousdale 1984]
- 5.68 µmol/min/mg (activity of recombinant enzyme in crude extract); Mycobacterium tuberculosis [Oliveira 2001]
- 50 µmol/min/mg (+/-1 micromol/min/mg); Escherichia coli [Healy-Fried 2007]
- 6.12 µmol/min/mg (phosphate + 5-enolpyruvylshikimate 3-phosphate); Pisum sativum [Mousdale 1987]
- 61 µmol/min/mg (isoenzyme I); Zea mays [Forlani 1994]
- 62 µmol/min/mg; Escherichia coli [Lewendon 1983]
- 62 µmol/min/mg (phosphoenolpyruvate + 3-phosphoshikimate); Escherichia coli [Lewendon 1987]
- 7.12 µmol/min/mg (+/-0.13 micromol/min/mg, full-length G2 EPSPS, mean specific activity, crude lysate from overexpressing Escherichia coli ER2799, malachite green dye assay); Pseudomonas fluorescens [Dun 2007]
- 7.24 µmol/min/mg (+/-0.16 micromol/min/mg, full-length G2 EPSPS, maximum velocity, crude lysate from overexpressing Escherichia coli ER2799, malachite green dye assay); Pseudomonas fluorescens [Dun 2007]
- 7.26 µmol/min/mg (mutant enzyme G100A, at pH 7.0 and 28°C); Alcanivorax sp. [Zhang 2014]
- 7.78 µmol/min/mg (wild type enzyme, at pH 7.0 and 28°C); Alcanivorax sp. [Zhang 2014]
- 8 µmol/min/mg (+/-0.2 micromol/min/mg, mutant P101L); Escherichia coli [Healy-Fried 2007]
- 8.5 µmol/min/mg (after ResourceQ chromatography); Pseudomonas aeruginosa [Vaithanomsat 2007b]
- 8.5 µmol/min/mg (recombinant); Pseudomonas aeruginosa [Vaithanomsat 2007a]
- 94.7 µmol/min/mg (isoenzyme II); Zea mays [Forlani 1994]

References:
[Lambert 1985] Lambert, J.M.; Boocock, M.R.; Coggins, J.R. The 3-dehydroquinate synthase activity of the pentafunctional arom enzyme complex of Neurospora crassa is Zn2+-dependent (1985), Biochem. J., 226, 817-829.
[Lewendon 1987] Lewendon, A.; Coggins, J.R. 3-Phosphoshikimate 1-carboxyvinyltransferase from Escherichia coli (1987), Methods Enzymol., 142, 342-348.
[Lewendon 1983] Lewendon, A.; Coggins, J.R. Purification of 5-enolpyruvylshikimate 3-phosphate synthase from Escherichia coli (1983), Biochem. J., 213, 187-191.
[Duncan 1984] Duncan, K.; Lewendon, A.; Coggins, J.R. The purification of 5-enolpyruvylshikimate 3-phosphate synthase from an overproducing strain of Escherichia coli (1984), FEBS Lett., 165, 121-127.
[Gruys 1992] Gruys, K.J.; Walker, M.C.; Sikorski, J.A. Substrate synergism and the steady-state kinetic reaction mechanism for EPSP synthase from Escherichia coli (1992), Biochemistry, 31, 5534-5544.
[Sost 1984] Sost, D.; Chulz, A.; Amrhein, N. Characterizaation of a glyphosphate-insensitive 5-enolpyruvylshikimic acid-3-phosphate synthase (1984), FEBS Lett., 173, 238-242.
[Steinrücken 1984a] Steinrücken, H.C.; Amrhein, N. 5-Enolpyruvylshikimate-3-phosphate synthase of Klebsiella pneumoniae. 1. Purification and properties (1984), Eur. J. Biochem., 143, 341-349.
[Powell 1992] Powell, H.A.; Kerby, N.W.; Rowell, P.; Mousdale, D.M.; Coggins, J.R. Purification and properties of a glyphosphat-tolerant 5-enolpyruvylshikimate 3-phosphate synthase from the cyanobacterium Anabaena variabilis (1992), Planta, 188, 484-490.
[Mousdale 1984] Mousdale, D.M.; Coggins, J.R. Purification and properties of 5-enolpyruvylshikimate 3-phosphate synthase from sedlings of Pisum sativum L. (1984), Planta, 160, 78-83.
[Mousdale 1987] Mousdale, D.M.; Coggins, J.R. 3-phosphoshikimate 1-carboxyvinyltransferase from Pisum sativum (1987), Methods Enzymol., 142, 348-354.
[Ream 1988] Ream, J.E.; Steinrücken, H.C.; Porter, C.A.; Sikorski, J.A. Purificatioin and properties of 5-enolpyruvylshikimate-3-phosphate synthase from dark-grown seedlings of Sorghum bicolor (1988), Plant Physiol., 87, 232-238.
[Rubin 1984] Rubin, J.L.; Gaines, C.G.; Jensen, R.A. Glyphosphate inhibition of 5-enolpyruvylshikimate 3-phosphate synthase from suspension-cultured cells of Nicotiana silvestris (1984), Plant Physiol., 75, 839-845.
[Forlani 1994] Forlani, G.; Parisi, B.; Nielsen, E. 5-enol-Pyruvyl-shikimate-3-phosphate synthase from Zea Mays cultured cells. Purification and properties (1994), Plant Physiol., 105, 1107-1114.
[Majumder 1995] Majumder, K.; Selvapandiyan, A.; Fattah, F.A.; Arora, N.; Ahmad, S.; Bhatnagar, R.K. 5-Enolpyruvylshikimate-3-phosphate synthase of Bacillus subtilis is an allosteric enzyme. Analysis of Arg24 -> Asp, Pro105 -> Ser and His385 -> Lys mutations suggests a hidden phosphoenolpyruvate-binding site (1995), Eur. J. Biochem., 229, 99-106.
[Shuttleworth 1996] Shuttleworth, W.A.; Evans, J.N.S. The H385N mutant of 5-enolpyruvylshikimate-3-phosphate synthase: kinetics, fluorescence, and nuclear magnetic resonance studies (1996), Arch. Biochem. Biophys., 334, 37-42.
[Du 2000] Du, W.; Wallis, N.G.; Mazzulla, M.J.; Chalker, A.F.; Zhang, L.; Liu, W.S.; Kallender, H.; Payne, D.J. Characterization of Streptococcus pneumoniae 5-enolpyruvylshikimate 3-phosphate synthase and its activation by univalent cations (2000), Eur. J. Biochem., 267, 222-227.
[He 2001] He, M.; Yang, Z.Y.; Nie, Y.F.; Wang, J.; Xu, P. A new type of class I bacterial 5-enopyruvylshikimate-3-phosphate synthase mutants with enhanced tolerance to glyphosate (2001), Biochim. Biophys. Acta, 1568, 1-6.
[Oliveira 2001] Oliveira, J.S.; Pinto, C.A.; Basso, L.A.; Santos, D.S. Cloning and Overexpression in Soluble Form of Functional Shikimate Kinase and 5-Enolpyruvylshikimate 3-Phosphate Synthase Enzymes from Mycobacterium tuberculosis (2001), Protein Expr. Purif., 22, 430-435.
[Forlani 2002] Forlani, G. Differential expression of 5-enol-pyruvyl-shikimate-3-phosphate synthase isoforms in elicitor-treated, cultured maize cells (2002), Funct. Plant Biol., 29, 1483-1490.
[Eschenburg 2002] Eschenburg, S.; Healy, M.L.; Priestman, M.A.; Lushington, G.H.; Schonbrunn, E. How the mutation glycine96 to alanine confers glyphosate insensitivity to 5-enolpyruvyl shikimate-3-phosphate synthase from Escherichia coli (2002), Planta, 216, 129-135.
[Mizyed 2003] Mizyed, S.; Wright, J.E.; Byczynski, B.; Berti, P.J. Identification of the catalytic residues of AroA (Enolpyruvylshikimate 3-phosphate synthase) using partitioning analysis (2003), Biochemistry, 42, 6986-6995.
[Oliveira 2003] Oliveira, J.S.; Mendes, M.A.; Palma, M.S.; Basso, L.A.; Santos, D.S. One-step purification of 5-enolpyruvylshikimate-3-phosphate synthase enzyme from Mycobacterium tuberculosis (2003), Protein Expr. Purif., 28, 287-292.
[He 2003] He, M.; Nie, Y.F.; Xu, P. A T42M substitution in bacterial 5-enolpyruvylshikimate-3-phosphate synthase (EPSPS) generates enzymes with increased resistance to glyphosate (2003), Biosci. Biotechnol. Biochem., 67, 1405-1409.
[Priestman 2005b] Priestman, M.A.; Funke, T.; Singh, I.M.; Crupper, S.S.; Schonbrunn, E. 5-Enolpyruvylshikimate-3-phosphate synthase from Staphylococcus aureus is insensitive to glyphosate (2005), FEBS Lett., 579, 728-732.
[Clark 2007] Clark, M.E.; Berti, P.J. Enolpyruvyl activation by enolpyruvylshikimate-3-phosphate synthase (2007), Biochemistry, 46, 1933-1940.
[Zhou 2006] Zhou, M.; Xu, H.; Wei, X.; Ye, Z.; Wei, L.; Gong, W.; Wang, Y.; Zhu, Z. Identification of a glyphosate-resistant mutant of rice 5-enolpyruvylshikimate 3-phosphate synthase using a directed evolution strategy (2006), Plant Physiol., 140, 184-195.
[Vaithanomsat 2007a] Vaithanomsat, P.; Brown, K.A. Isolation and mutation of recombinant EPSP synthase from pathogenic bacteria Pseudomonas aeruginosa (2007), Proc. Biochem., 42, 592-598.
[Dun 2007] Dun, B.Q.; Wang, X.J.; Lu, W.; Zhao, Z.L.; Hou, S.N.; Zhang, B.M.; Li, G.Y.; Evans, T.C.; Xu, M.Q.; Lin, M. Reconstitution of glyphosate resistance from a split 5-enolpyruvyl shikimate 3-phosphate synthase gene in Escherichia coli and transgenic tobacco (2007), Appl. Environ. Microbiol., 73, 7997-8000.
[Haghani 2008] Haghani, K.; Salmanian, A.H.; Ranjbar, B.; Zakikhan-Alang, K.; Khajeh, K. Comparative studies of wild type Escherichia coli 5-enolpyruvylshikimate 3-phosphate synthase with three glyphosate-insensitive mutated forms: activity, stability and structural characterization (2008), Biochim. Biophys. Acta, 1784, 1167-1175.
[Liang 2008] Liang, A.; Sha, J.; Lu, W.; Chen, M.; Li, L.; Jin, D.; Yan, Y.; Wang, J.; Ping, S.; Zhang, W.; Wang, Y.; Lin, M. A single residue mutation of 5-enoylpyruvylshikimate 3-phosphate synthase in Pseudomonas stutzeri enhances resistance to the herbicide glyphosate (2008), Biotechnol. Lett., 30, 1397-1401.
[Healy-Fried 2007] Healy-Fried, M.L.; Funke, T.; Priestman, M.A.; Han, H.; Schoenbrunn, E. Structural basis of glyphosate tolerance resulting from mutations of Pro101 in Escherichia coli 5-enolpyruvylshikimate 3-phosphate synthase (2007), J. Biol. Chem., 282, 32949-32955.
[Vande Berg 2008] Vande Berg, B.J.; Hammer, P.E.; Chun, B.L.; Schouten, L.C.; Carr, B.; Guo, R.; Peters, C.; Hinson, T.K.; Beilinson, V.; Shekita, A.; Deter, R.; Chen, Z.; Samoylov, V.; Bryant, C.T.; Stauffer, M.E.; Eberle, T.; Moellenbeck, D.J.; Carozzi, N.B.; Koziel, M.G.; Duck, N.B. Characterization and plant expression of a glyphosate-tolerant enolpyruvylshikimate phosphate synthase (2008), Pest Manag. Sci., 64, 340-345.
[Vaithanomsat 2007b] Vaithanomsat, P.; Brown, K.A. Isolation and mutation of recombinant EPSP synthase from pathogenic bacteria Pseudomonas aeruginosa (2007), Process Biochem., 42, 592-598.
[Berti 2009] Berti, P.J.; Chindemi, P. Catalytic residues and an electrostatic sandwich that promote enolpyruvyl shikimate 3-phosphate synthase (AroA) catalysis (2009), Biochemistry, 48, 3699-3707.
[Funke 2009] Funke, T.; Yang, Y.; Han, H.; Healy-Fried, M.; Olesen, S.; Becker, A.; Schoenbrunn, E. Structural basis of glyphosate resistance resulting from the double mutation Thr97 Ile and Pro101 Ser in 5-enolpyruvylshikimate-3-phosphate synthase from Escherichia coli (2009), J. Biol. Chem., 284, 9854-9860.
[Tian 2011] Tian, Y.S.; Xu, J.; Xiong, A.S.; Zhao, W.; Fu, X.Y.; Peng, R.H.; Yao, Q.H. Improvement of glyphosate resistance through concurrent mutations in three amino acids of the Ochrobactrum 5-enopyruvylshikimate-3-phosphate synthase (2011), Appl. Environ. Microbiol., 77, 8409-8414.
[Zhou 2012] Zhou, C.; Tian, Y.; Xu, Z.; Zhao, W.; Chen, C.; Bao, W.; Bian, L.; Cai, R.; Wu, A. Identification of a new gene encoding 5-enolpyruvylshikimate-3-phosphate synthase using genomic library construction strategy (2012), Mol. Biol. Rep., 39, 10939-47.
[Tian 2012b] Tian, Y.; Xu, J.; Han, J.; Zhao, W.; Fu, X.; Peng, R.; Yao, Q. Complementary screening, identification and application of a novel class II 5-enopyruvylshikimate-3-phosphate synthase from Bacillus cereus (2012), World J. Microbiol. Biotechnol., 29, 549-557.
[Zhang 2014] Zhang, Y.; Yi, L.; Lin, Y.; Zhang, L.; Shao, Z.; Liu, Z. Characterization and site-directed mutagenesis of a novel class II 5-enopyruvylshikimate-3-phosphate (EPSP) synthase from the deep-sea bacterium Alcanivorax sp. L27 (2014), Enzyme Microb. Technol., 63, 64-70.